octanoyl-[acyl-carrier protein] biosynthesis (mitochondria, yeast) (MetaCyc pathway)

10 reactions in ModelSEED biochemistry, ordered through shared intermediates.

1. ATP + Acetyl-CoA + H2CO3 <=> ADP + Phosphate + H+ + Malonyl-CoA
  Acetyl-CoA:carbon-dioxide ligase (ADP-forming), rxn00533; EC 6.4.1.2; dG'0 -2.0 +/- 0.4 kcal/mol (eQuilibrator)
2. H+ + Malonyl-CoA + ACP <=> CoA + Malonyl-acyl-carrierprotein-
  Malonyl-CoA:[acyl-carrier-protein] S-malonyltransferase, rxn05465; EC 2.3.1.39, 2.3.1.85, 2.3.1.86
3. Butyryl-ACP + Malonyl-acyl-carrierprotein- <=> CO2 + 3-Oxohexanoyl-[acp] + ACP
  butyryl-[acyl-carrier protein]:malonyl-[acyl-carrier-protein] C-acyltransferase (decarboxylating), rxn05346; EC 2.3.1.179, 2.3.1.180, 2.3.1.41, 2.3.1.85, 2.3.1.86
4. 2 NADPH + 2 H+ + 3-Oxohexanoyl-[acp] + Malonyl-acyl-carrierprotein- <=> H2O + 2 NADP + CO2 + 3-oxooctanoyl-acp + ACP
  unnamed reaction, rxn45112
5. 2 NADPH + 2 H+ + 3-oxooctanoyl-acp <=> H2O + 2 NADP + Octanoyl-ACP
  unnamed reaction, rxn46758
6. Malonyl-CoA + ACP <=> CoA
  unnamed reaction, rxn46596; EC 2.3.1.39
7. Malonyl-acyl-carrierprotein- + Acetyl-ACP <=> CO2 + Acetoacetyl-ACP + ACP
  Acyl-[acyl-carrier-protein]:malonyl-[acyl-carrier-protein] C-acyltransferase (decarboxylating), rxn05347; EC 2.3.1.179, 2.3.1.180, 2.3.1.41, 2.3.1.85, 2.3.1.86
8. NADPH + H+ + Acetoacetyl-ACP <=> NADP + Beta-3-hydroxybutyryl-ACPs
  acetoacetyl-[acyl-carrier protein] reductase, rxn25637; EC 1.1.1.100
9. Beta-3-hydroxybutyryl-ACPs <=> H2O + Crotonyl-ACPs
  beta-hydroxybutyryl acyl carrier protein dehydrase, rxn18935; EC 4.2.1.58
10. NADPH + H+ + Crotonyl-ACPs <=> NADP + Butyryl-ACP
  Crotonyl-[acyl-carrier protein] reductase (NADP), rxn25638; EC 1.3.1.39

Classes: Fatty Acid Biosynthesis; Fatty Acid and Lipid Biosynthesis